Xenopus pax8 role in pronephric kidney development
GO-CAM causal activity model. Organism: Xenopus laevis.
Gene products: pax8.L

Activities:
1. activity of pax8.L [PMID 36279927]
   is causally upstream of or within pronephric field specification [PMID 36279927]